Caption: Ku70 is an indispensable host cellular factor in the early and late stages of the HIV-1 replication cycle. The interaction of IN with Ku70 during HIV reverse transcription prevents IN from degradation by the K48-linked Ub proteasome pathway. The interaction between Ku70 and IN decreases the modification level of IN by Ub in the cells. During the integration step, the initial binding of Ku70 and HIV-1 IN facilitates the recruitment of other members of the DNA-PK complex to the post-integration site. Then Ku70 serves as a member of DNA-PK and participates in the DNA gaps repair process through the NHEJ pathway, thereby completing the integration of viral DNA into the cell genome and enabling the HIV-1 viral replication. Ku70 is also packaged into HIV particles as early as its assembly stage and becomes part of HIV virions, and this process is mediated by HIV IN.
Paper: The Role of Ku70 as a Cytosolic DNA Sensor in Innate Immunity and Beyond. Hongyan Sui, et al. Front Cell Infect Microbiol. 2021;11:761983. PMC8566972, F4
Pathway figure: Ku70 as a Cytosolic DNA Sensor in Innate Immunity and Beyond
